4-hydroxy-3-[(2E,6E)-farnesyl]-6-(pyridin-3-yl)-2H-pyran-2-one (cpd38932) in ModelSEED biochemistry

formula C25H30NO3, charge -1; SMILES CC(C)=CCC/C(C)=C/CC/C(C)=C/Cc1c([O-])cc(-c2cccnc2)oc1=O; InChIKey ZNJZUQFWKYQGPY-OPBVARBZSA-M

ChEBI 149708

Formed in:
- Farnesyldiphosphate + 4-hydroxy-6-(pyridin-3-yl)-2H-pyran-2-one => PPi + 4-hydroxy-3-[(2E,6E)-farnesyl]-6-(pyridin-3-yl)-2H-pyran-2-one (rxn55662)
Consumed in:
- NADPH + O2 + H+ + 4-hydroxy-3-[(2E,6E)-farnesyl]-6-(pyridin-3-yl)-2H-pyran-2-one => H2O + NADP + 2-oxo-3-[(8S)-epoxy-(2E,6E)-farnesyl]-6-(pyridin-3-yl)-2H-pyran-4-olate (rxn55663)